Glutarate (cpd00379) in ModelSEED biochemistry

formula C5H6O4, charge -2, mass 130.0; SMILES O=C([O-])CCCC(=O)[O-]; InChIKey JFCQEDHGNNZCLN-UHFFFAOYSA-L

Synonyms: 1,3-Propanedicarboxylic acid; Glutaric acid; Pentanedioic acid; glutaric acid; pentanedioate

KEGG C00489; MetaCyc GLUTARATE; ChEBI 30921; BiGG glutar

Formed in:
- H2O + NAD + 5-Oxopentanoate => NADH + 2 H+ + Glutarate (rxn01729, EC 1.2.1.20)
- H2O + 7-Glutarylaminocephalosporanate <=> H+ + Glutarate + 7-ACA (rxn05112, EC 3.5.1.93)
- H+ [outside] + Glutarate [third compartment] <=> H+ [inside] + Glutarate [inside] (rxn12425)
- H+ [outside] + Glutarate [outside] <=> H+ [inside] + Glutarate [inside] (rxn13837)
- H2O + NADP + 5-Oxopentanoate => NADPH + 2 H+ + Glutarate (rxn24668, EC 1.2.1.20)
- Glutaryl-CoA => Glutarate + 2-oxoglutaryl-CoA (rxn44531)
- H2O + 2-Oxoadipate => CO2 + 2 H+ + Glutarate (rxn46681)
- H2O + Glutaryl-CoA => CoA + H+ + Glutarate (rxn51203)
- H2O + 1-hexadecanoyl-2-glutaroyl-sn-glycero-3-phosphocholine => H+ + Glutarate + 1-Palmitoylglycerophosphocholine (rxn51332)
- H2O + 1-O-hexadecyl-2-glutaryl-sn-glycero-3-phosphocholine => H+ + Glutarate + 1-O-hexadecyl-sn-glycero-3-phosphocholine (rxn51426)
- H2O + glutaramate => NH3 + Glutarate (rxn59599)
Consumed in:
- ATP + CoA + Glutarate <=> ADP + Phosphate + Glutaryl-CoA (rxn01730, EC 6.2.1.6)
- ATP + CoA + Glutarate <=> PPi + AMP + Glutaryl-CoA (rxn12263)
- Glutarate => 2-Oxoadipate (rxn24659)
- Succinyl-CoA + Glutarate <=> Succinate + Glutaryl-CoA (rxn43527)
- O2 + 2-Oxoglutarate + Glutarate => CO2 + Succinate + (S)-2-Hydroxyglutarate (rxn48863)
- O2 + Glutarate => CO2 + Succinate + (S)-2-Hydroxyglutarate (rxn58231)